Reactions and enzymes of one metabolic pathway
1. [HPr protein]-Npi-phospho-L-histidine + D-arabinitol = D-arabinitol 1-phosphate + [HPr]-L-histidine
   enzyme:  (EC 2.7.1)
   note: natural substrates, protein
   ids: MetaCyc RXN-23377
2. D-arabinitol 1-phosphate + NAD+ = D-xylulose 5-phosphate + NADH + H+
   enzyme: mannitol-1-phosphate 5-dehydrogenase (EC 1.1.1.17) [Escherichia coli K-12 mtlD; Bacillus subtilis subsp. subtilis str. 168 mtlD]; D-arabitol-phosphate dehydrogenase (EC 1.1.1.301)
   note: The rates of both reductive and oxidative reactions with NAD+ and NADH as cofactors were about 14 times higher than with NADP+ and NADPH |CITS: [12467497]|.; natural substrates
   ids: MetaCyc RXN-11106; BRENDA BR48803
Gene names in square brackets are Swiss-Prot proteins with that EC number.

Pathway: D-arabinitol degradation II (MetaCyc pathway; reactions matched in BKMS-react)